MNXR166625: oleoyl-[acyl-carrier-protein] hydrolase

Reaction: tetradecanoyl-[ACP] (MNXM1091258) + H2O (WATER) = holo-[ACP] (MNXM1091285) + tetradecanoate (MNXM314)
Not balanced or not checked.
Compounds:
- tetradecanoyl-[ACP] (MNXM1091258; rheaG:9648)
- H2O (WATER; mnx:WATER), H2O, charge 0, SMILES [H]O[H]
- holo-[ACP] (MNXM1091285; rheaG:9685)
- tetradecanoate (MNXM314; chebi:30807), C14H27O2, charge -1, SMILES CCCCCCCCCCCCCC(=O)[O-]
EC numbers: 3.1.2.14 (oleoyl-[acyl-carrier-protein] hydrolase)

The same reaction in each source database:
- Rhea 30123: tetradecanoyl-[ACP] + H2O = tetradecanoate + holo-[ACP] + H(+)
